Amino acid catabolism

Organism: Oryza sativa
Source: Plant Reactome R-OSA-5655124; GO: amino acid catabolic process (GO:0009063)

Parent pathway: Amino acid metabolism
Sub-pathways:
- Asparagine degradation I
- Glutamate degradation
- Lysine degradation I
- Lysine degradation II
- Phenylalanine degradation III
- Threonine degradation
- tyrosine degradation I
- Proline degradation
- Valine degradation
- Cysteine degradation

Members (sub-pathways included) (64): ADH2, ALDH5F1, Aldh2a, Aldh2b, FAH, FAHD2, GAD, GAD3, HGO, LOC4329098, LOC4351775, LOC4351776, LOC_Os03g12890, LOC_Os04g58600, OSL2, Os01g0290100, Os01g0290600, Os01g0667200, Os01g0760600, Os01g0871300, Os02g0168100, Os02g0236000, Os02g0302700, Os02g0564000, Os02g0654100, Os02g0797500, Os02g0815500, Os03g0421700, Os03g0597600, Os03g0720300, Os04g0390000, Os04g0394200, Os04g0447800, Os04g0516600, Os04g0549300, Os04g0650700, Os05g0125500, Os06g0338200, Os06g0338700, Os06g0345200, Os06g0548000, Os06g0677400, Os07g0170100, Os07g0188800, Os07g0572100, Os07g0695800, Os08g0205900, Os09g0338400, Os09g0424300, Os09g0440300, Os10g0550900, Os10g0552900, Os11g0245100, Os11g0552000, Os11g0644800, Os12g0137200, Os12g0183100, Os12g0442800, Os12g0608600, OsLKR/SDH, OsNAAT4, PDC2, PDC3, SAMDC